Pathway figure: NF-Kb signaling pathway regulates cellular inflammatory, oxidative and apoptosis
Paper: Root Extract of Polygonum cuspidatum Siebold & Zucc. Ameliorates DSS-Induced Ulcerative Colitis by Affecting NF-kappaB Signaling Pathway in a Mouse Model via Synergistic Effects of Polydatin, Resveratrol, and Emodin. Baohai Liu, et al. Front Pharmacol. 2018;9:347. PMC5904535, F12
Automatic matches of the figure's words to Homo sapiens gene names (unchecked): FAS, MPO, CAT
